A glycan

Properties
Mass: 1111.1
Composition: (GlcN)3 (GlcNAc)3

Name of this glycan: (GlcN)3 (GlcNAc)3
KEGG glycan G11716

Comment
-4GlcNAcb1-AMAC has publication-omitted.
AMAC,2-Aminoacridone

Cross-references
GlyTouCan: G02867VB
JCGGDB: JCGG-STR015683

References
Bahrke S et al. Sequence analysis of chitooligosaccharides by matrix-assisted laser desorption ionization postsource decay mass spectrometry. Biomacromolecules 3:696-704 (2002) PMID:12099813
